Pathway: L-isoleucine biosynthesis
Organism: Bacillus cereus (strain 03BB102)

Class: Amino-acid biosynthesis

Sub-pathway: L-isoleucine from 2-oxobutanoate
Step 3 of 4: Dihydroxy-acid dehydratase, gene ilvD (BCA_1859), UniProt C1EPL6, EC 4.2.1.9
  (2R)-2,3-dihydroxy-3-methylbutanoate => 3-methyl-2-oxobutanoate + H2O [RHEA:24809]
  (2R,3R)-2,3-dihydroxy-3-methylpentanoate => (S)-3-methyl-2-oxopentanoate + H2O [RHEA:27694]
  Cofactors: [2Fe-2S] cluster, Mg(2+)
  Function: Functions in the biosynthesis of branched-chain amino acids. Catalyzes the dehydration of (2R,3R)-2,3-dihydroxy-3-methylpentanoate (2,3-dihydroxy-3-methylvalerate) into 2-oxo-3-methylpentanoate (2-oxo-3-methylvalerate) and of (2R)-2,3-dihydroxy-3-methylbutanoate (2,3-dihydroxyisovalerate) into 2-oxo-3-methylbutanoate (2-oxoisovalerate), the penultimate precursor to L-isoleucine and L-valine, respectively.
  Evidence for the pathway: by sequence model
